Reaction: menaquinol-9 (MNXM12234) + CO2 (MNXM13) = menaquinone-9 (MNXM1368730) + CO (MNXM726637) + H2O (WATER)
Mass and charge balanced.

The same reaction in each source database:
- MetaCyc: menaquinone-9 + carbon monoxide + H2O => menaquinol-9 + CO2

Names: aerobic carbon monoxide dehydrogenase
EC numbers: 1.2.5.3 (aerobic carbon monoxide dehydrogenase)
Source identifiers: MetaCyc RXN-21452
MetaNetX MNXR193142
